Pathway: fatty acid biosynthesis
Organism: Cylindrotheca sp. (strain N1) (Marine diatom)

Class: Lipid metabolism

Member: Acyl carrier protein, gene acpP, UniProt P27060
  Location: Plastid, chloroplast
  Function: Carrier of the growing fatty acid chain in fatty acid biosynthesis.
  Evidence for the pathway: by sequence model
